N-acetylneuraminate degradation in Salmonella choleraesuis (strain SC-B67)

Class: Amino-sugar metabolism

Sub-pathway: D-fructose 6-phosphate from N-acetylneuraminate
Step 1 of 5: N-acetylneuraminate lyase, gene nanA (SCH_3277), UniProt Q57JC9, EC 4.1.3.3
  aceneuramate = aldehydo-N-acetyl-D-mannosamine + pyruvate [RHEA:23296]
  Location: Cytoplasm
  Function: Catalyzes the reversible aldol cleavage of N-acetylneuraminic acid (sialic acid; Neu5Ac) to form pyruvate and N-acetylmannosamine (ManNAc) via a Schiff base intermediate.
  Evidence for the pathway: by sequence model
Step 5 of 5: Glucosamine-6-phosphate deaminase, gene nagB (SCH_0705), UniProt Q57RQ0, EC 3.5.99.6
  alpha-D-glucosamine 6-phosphate + H2O = beta-D-fructose 6-phosphate + NH4(+) [RHEA:12172]
  Regulation: Allosterically activated by N-acetylglucosamine 6-phosphate (GlcNAc6P).
  Evidence for the pathway: by sequence model
